Drug: Lactic acid (JP19/USP)
KEGG drug D00111

Properties
Formula: C3H6O3
Exact mass: 90.0317
Mol weight: 90.08

Efficacy
Pharmaceutic aid (flavor)

Classification
Anatomical Therapeutic Chemical (ATC) classification > G GENITO URINARY SYSTEM AND SEX HORMONES > G01 GYNECOLOGICAL ANTIINFECTIVES AND ANTISEPTICS > G01A ANTIINFECTIVES AND ANTISEPTICS, EXCL. COMBINATIONS WITH CORTICOSTEROIDS > G01AD Organic acids > G01AD01 Lactic acid
Therapeutic category of drugs in Japan > 7  Agents not mainly for therapeutic purpose > 71  Dispensing medicines > 714  Flavorings, deodorants, coloring agents > 7149  Others
Risk category of Japanese OTC drugs > Third-class OTC drugs > Inorganic and organic chemicals > Lactic acid
Drugs listed in the Japanese Pharmacopoeia > Chemicals

Comment
Same as: C01432
Therapeutic category: 7149
ATC code: G01AD01
Product: D00111<JP>
Product (mixture): D12498<US>

Cross-references
CAS: 50-21-5
PubChem: 7847179
ChEBI: 28358 78320
LigandBox: D00111
J-GLOBAL: J1.358G
